SUF3 (SGD:S000006572)
GO-CAM causal activity model. Organism: Saccharomyces cerevisiae S288C.

Annotated activities:
- SUF3 acts in translational elongation [PMID 9023104]
- SUF3 has triplet codon-amino acid adaptor activity [PMID 9023104]
Other statements:
- SUF3 (located in cytosol) [PMID 9023104]